Organism: Homo sapiens

Regulation collected from pathway and interaction resources:
1. BTF3 (Transcription factor BTF3) represses transcription of [this gene product] [TRRUST; PMID 17312387]

Intercellular roles and location: adhesion, cell adhesion, cell surface, intracellular, plasma membrane, transmembrane

Target: SSPN
Identifier: Q14714
Protein name: Sarcospan